LAMP2: pathway-derived functional interactions
Reactome functional interaction network. Organism: Homo sapiens.

LAMP2 is functionally linked, without direction, to [same complex, shared input] ARL13B, CETN1, CFTR, HBB, HDAC6, HSP90AA1, HSP90AB1, HSPA8, IFT88, PARK7, PCNT, PLIN2, PLIN3, RNASE1, RPS27A, UBA52, UBB, UBC.